# PIK3CD
Organism: Homo sapiens
Identifier: O00329
Protein name: Phosphatidylinositol 4,5-bisphosphate 3-kinase catalytic subunit delta isoform

Regulation collected from pathway and interaction resources:
- PIK3R1 (Phosphatidylinositol 3-kinase regulatory subunit alpha) activates PIK3CD [HINT, HPRD, HuRI, InnateDB, IntAct, NetPath, SIGNOR; PMID 12147247, 21827948, 22020336, 24165795, 26496610, 28105286, 28108251, 28541707, 31031754, 31416665, 33797901, 33865969, 35271311, 9113989, 11733063, 8596638, 14665640]
- HRAS (GTPase HRas) activates PIK3CD [ACSN, HINT, HPRD, InnateDB, KEGG-MEDICUS, NetPath, SIGNOR, Wang; PMID 9069260, 10545207, 10922060, 22020336, 9113989, 11739523, 9235916, 21779497]
- IRS1 (Insulin receptor substrate 1) activates PIK3CD [ACSN, Wang; PMID 10826997, 12175651, 12444011, 12767520, 16931767, 19030972, 21540285]
- PIK3CD (Phosphatidylinositol 4,5-bisphosphate 3-kinase catalytic subunit delta isoform) inhibits PIK3CD [HPRD, InnateDB, NetPath, PhosphoSite, SIGNOR, iPTMnet, phosphoELM; PMID 10064595, 9113989, 11733063, 24213578]
- CBL (E3 ubiquitin-protein ligase CBL) activates PIK3CD [ACSN, Wang; PMID 10514377, 17635922]
- CBLB (E3 ubiquitin-protein ligase CBL-B) activates (majority of sources) or inhibits PIK3CD [ACSN, KEGG-MEDICUS, Wang; PMID 10514377, 17635922]
- CBLC (E3 ubiquitin-protein ligase CBL-C) activates PIK3CD [ACSN, Wang; PMID 10514377, 17635922]
- ERBB3 (Receptor tyrosine-protein kinase erbB-3) activates PIK3CD [ACSN, SIGNOR, Wang; PMID 17496910, 16729043]
- ERBB4 (Receptor tyrosine-protein kinase erbB-4) activates PIK3CD [ACSN, KEGG-MEDICUS, SIGNOR, Wang; PMID 17496910, 16729043]
- ITGB4 (Integrin beta-4) activates PIK3CD [Cui2007, NetPath, SIGNOR, Wang; PMID 11733063, 9428518]
- EGF (Pro-epidermal growth factor) activates PIK3CD [ACSN, Wang; PMID 17496910]
- EGFR (Epidermal growth factor receptor) activates PIK3CD [ACSN, KEGG-MEDICUS, Wang; PMID 17496910]
- ERBB2 (Receptor tyrosine-protein kinase erbB-2) activates PIK3CD [ACSN, Wang; PMID 17496910]
- FGFR1 (Fibroblast growth factor receptor 1) activates PIK3CD [ACSN, KEGG-MEDICUS, Wang; PMID 17496910]
- FGFR2 (Fibroblast growth factor receptor 2) activates PIK3CD [ACSN, KEGG-MEDICUS, Wang; PMID 17496910]
- FGFR3 (Fibroblast growth factor receptor 3) activates PIK3CD [ACSN, KEGG-MEDICUS; PMID 17496910]
- FGFR4 (Fibroblast growth factor receptor 4) activates PIK3CD [ACSN, KEGG-MEDICUS; PMID 17496910]
- FLT1 (Vascular endothelial growth factor receptor 1) activates PIK3CD [ACSN, Wang; PMID 17496910]
- FLT3 (Receptor-type tyrosine-protein kinase FLT3) activates PIK3CD [ACSN, Wang; PMID 17496910]
- FLT4 (Vascular endothelial growth factor receptor 3) activates PIK3CD [ACSN, Wang; PMID 17496910]
- GAB1 (GRB2-associated-binding protein 1) activates PIK3CD [KEGG-MEDICUS, NetPath, Wang; PMID 8596638]
- HBEGF (Proheparin-binding EGF-like growth factor) activates PIK3CD [ACSN, Wang; PMID 17496910]
- IGF1R (Insulin-like growth factor 1 receptor) activates PIK3CD [ACSN, KEGG-MEDICUS, Wang; PMID 17496910]
- IRS2 (Insulin receptor substrate 2) activates PIK3CD [HPRD, SPIKE, Wang; PMID 9113989]
- KIT (Mast/stem cell growth factor receptor Kit) activates PIK3CD [ACSN, KEGG-MEDICUS, Wang; PMID 17496910]
- KRAS (GTPase KRas) activates PIK3CD [KEGG-MEDICUS, SIGNOR, Wang; PMID 21779497]
- MET (Hepatocyte growth factor receptor) activates PIK3CD [ACSN, Wang; PMID 17496910]
- MYC (Myc proto-oncogene protein) inhibits PIK3CD [SPIKE; PMID 17093053]
- PDGFRA (Platelet-derived growth factor receptor alpha) activates PIK3CD [ACSN, KEGG-MEDICUS, Wang; PMID 17496910]
- PDGFRB (Platelet-derived growth factor receptor beta) activates PIK3CD [ACSN, KEGG-MEDICUS, Wang; PMID 17496910]
- PIK3CA+PIK3R1 complex activates PIK3CD [SIGNOR; PMID 14665640]
- RRAS2 (Ras-related protein R-Ras2) activates PIK3CD [NetPath, SPIKE, Wang; PMID 19561613]
- Signalling regulators without a cited paper, each activates PIK3CD: CBL+CRK+CRKL, CHRNA7, CHRNA9, DAB1, FYN, PAQR5, PAQR7, PAQR8, PGR+SRC, TRAF3, TRAF5 [KEGG-MEDICUS]; CD19, CRK, CRKL, CSK, CXCL12, CXCR4, FGR, GAB2, GNB1, GNB2, GNB3, GNB4, GNB5, GNG10, GNG11, GNG12, GNG13, GNG2, GNG3, GNG4, GNG5, GNG7, GNG8, GNGT1, GNGT2, HCK, HCST, ICOS, IL1A, INSRR, IRS4, JAK1, JAK2, JAK3, KDR, KIRREL1, MAP2K1, MAP2K2, MRAS, NPHS1, NRG1, NRG2, PGR, PTK2, RAC1, RRAS, SRC, STAT5A, TNFSF10, TYK2, ZAP70 [Wang]; CD28, GNAI1, GNAI2, GNAI3, LYN, NRAS, SYK [KEGG-MEDICUS, Wang]
- AR (Androgen receptor) regulates transcription of PIK3CD [HTRIdb; PMID 20610535]
- RUNX1 (Runt-related transcription factor 1) induces transcription of PIK3CD [PAZAR, TRRUST, DoRothEA confidence A; PMID 19638627]
- SMARCA4 (SWI/SNF-related matrix-associated actin-dependent regulator of chromatin subfamily A member 4) regulates transcription of PIK3CD [PAZAR; PMID 19505939]
- hsa-miR-125b targets the mRNA of PIK3CD [miRTarBase; PMID 23160634, 24517182]
- hsa-miR-7-5p targets the mRNA of PIK3CD [miRTarBase; PMID 22234835, 27391479]
- hsa-miR-30a-5p targets the mRNA of PIK3CD [miRTarBase; PMID 23486085]
- hsa-miR-30b* targets the mRNA of PIK3CD [miRTarBase; PMID 32336754]
- hsa-miR-663a targets the mRNA of PIK3CD [miRTarBase; PMID 24523440]
- Small molecules without a cited paper, each acts on PIK3CD: 11625818, 50905713, 53235510, 56649450, 72950888 [CancerDrugsDB]
- Phosphorylation at Ser1039 by PIK3CD [HPRD, KEA, PhosphoSite, SIGNOR, phosphoELM; PMID 10064595]
- Binding partners, no direction known: ASCC2 [HPRD, SPIKE; PMID 16169070]; KRT18 [Cui2007, Wang]; NCK1 [DOMINO, SPIKE; PMID 17474147]; PIK3CA [NetPath, Wang; PMID 11733063, 8596638, 8765021, 9113989]; PIK3CB [NetPath, Wang; PMID 11733063, 8596638, 8765021]; PIK3CG [NetPath, Wang; PMID 11733063, 8596638, 8765021]; PIK3R2 [HPRD, InnateDB, NetPath, Wang; PMID 9113989, 11733063, 8596638]; PIK3R3 [HINT, HuRI, InnateDB, IntAct, NetPath, Wang; PMID 33961781, 9113989, 32296183, 11733063, 8596638]; RALY [HPRD, SPIKE; PMID 16169070, 16713569]; TNPO2 [HPRD, SPIKE; PMID 16169070]

Intercellular roles and location: intracellular, receptor, transmembrane
NetPath pathways: Alpha6 Beta4 Integrin; B cell receptor (BCR); Epidermal growth factor receptor (EGFR); Interleukin-2 (IL-2); Interleukin-3 (IL-3); Interleukin-4 (IL-4)